Organism: Bacillus subtilis 168
Source: DBTBS 4.1
Positions: relative to the transcription start

Repressed targets (1):
Operon gmuBACDREFG
  - gmuB, oligo-alpha-mannoside phosphotransferase system enzyme IIB: SigA promoter, Sadaie Y, et al. (2008): DB RG

Regulon: GmuR regulon
None
Regulator gene: transcriptional regulator (GntR family)
